Candidate Homo sapiens genes, from OCR of the figure and alias matching: TLR4, LAT, TRPM4, CSK, FYN, LYN, SYK, BTK

Caption: The FcϵRI signaling pathway is negatively regulated by a number of cell surface and intracellular proteins that act at various points in the FcϵRI signaling network. Proximal intracellular FcϵRI signaling and adaptor proteins are negatively regulated by Csk, protein-tyrosine phosphatase ϵ (PTPϵ), SHP-1, and SHP-2. PI3K signaling is negatively regulated by SHIP, PTEN, LAX, and RGS13. Ras signaling is negatively regulated by RasGAP. Cell surface proteins that negatively regulate FcϵRI signaling include TRPM4, which reduces calcium signaling, and TLR4, which, upon formation of a complex with the ES62 product of filarial nematodes, inhibits SphK and PLD signaling by sequestering and degrading SphK- and PLD-activating PKCα. Co-cross-linking of the ITIM-containing cell surface receptor FcγRIIb with FcϵRI triggers the inhibition of FcϵRI signaling at several points, including SHIP-mediated inactivation of PI3K signaling and DOK1/RasGAP-mediated inactivation of Ras signaling. Co-cross-linking of FcϵRI with other ITIM-containing cell surface receptors triggers the inhibition of FcϵRI signaling mediated by SHP-1 and SHP-2. DAG, diacylglycerol; IP3, inositol 1,4,5-trisphosphate.
Paper: Immunoglobulin E Receptor Signaling and Asthma. Lawren C. Wu. J Biol Chem. 2011 Sep 23;286(38):32891-32897. PMC3190874, F2
Pathway figure: FcERI signaling pathway is negatively regulated by a number of cell surface and intracellular proteins that act at various points in the FcERI signaling network
